OPY2 (OPY2, UniProt Q06810)

Organism: Saccharomyces cerevisiae S288C

Function:
Integral membrane protein that acts as a membrane anchor for Ste50p; involved in the signaling branch of the high-osmolarity glycerol (HOG) pathway and as a regulator of the filamentous growth pathway; overproduction blocks cell cycle arrest in the presence of mating pheromone; relocalizes from vacuole to plasma membrane upon DNA replication stress. -Yeast Genome

Regulation:
OPY2 activates (+) STE50